MNXR143709: reaction in the MetaNetX namespace

Reaction: UDP + H(+) + (R)-amygdalin = UDP-alpha-D-glucose + (R)-prunasin
Mass and charge balanced.
Compounds:
- UDP (MNXM1102128; chebi:58223), C9H11N2O12P2, charge -3, SMILES O=C1C=CN([C@@H]2O[C@H](COP(=O)([O-])OP(=O)([O-])[O-])[C@@H](O)[C@H]2O)C(=O)N1
- H(+) (MNXM1; mnx:PROTON), H, charge 1, SMILES [H+]
- (R)-amygdalin (MNXM735862; chebi:17019), C20H27NO11, charge 0, SMILES N#C[C@H](O[C@@H]1O[C@H](CO[C@@H]2O[C@H](CO)[C@@H](O)[C@H](O)[C@H]2O)[C@@H](O)[C@H](O)[C@H]1O)C1=CC=CC=C1
- UDP-alpha-D-glucose (MNXM1364019; chebi:58885), C15H22N2O17P2, charge -2, SMILES O=C1C=CN([C@@H]2O[C@H](COP(=O)([O-])OP(=O)([O-])O[C@H]3O[C@H](CO)[C@@H](O)[C@H](O)[C@H]3O)[C@@H](O)[C@H]2O)C(=O)N1
- (R)-prunasin (MNXM731718; chebi:17396), C14H17NO6, charge 0, SMILES N#C[C@H](O[C@@H]1O[C@H](CO)[C@@H](O)[C@H](O)[C@H]1O)C1=CC=CC=C1
EC numbers: 2.4.1

The same reaction in each source database:
- KEGG R10639: Prunasin + UDP-glucose <=> Amygdalin + UDP
- MetaCyc RXN-18094: UDP-alpha-D-glucose + (R)-prunasin => (R)-amygdalin + UDP + H+
- ModelSEED rxn40387: UDP-glucose + (R)-Prunasin = UDP + (R)-Amygdalin
